KAP95 (SGD:S000004339)
GO-CAM causal activity model. Organism: Saccharomyces cerevisiae S288C.

Annotated activities:
- KAP95 has guanyl-nucleotide exchange factor activity [direct assay: PMID 19549784]
- KAP95 acts in phosphatidylcholine biosynthetic process [mutant phenotype: PMID 19141610]
- KAP95 acts in regulation of nucleocytoplasmic transport [direct assay: PMID 29146254]
- KAP95 acts in NLS-bearing protein import into nucleus (input MIG2) [mutant phenotype: PMID 23131016]
- KAP95 acts in regulation of protein desumoylation [mutant phenotype: PMID 17403926]
- KAP95 acts in protein targeting to membrane [mutant phenotype: PMID 16929305]
- KAP95 acts in NLS-bearing protein import into nucleus (input PCT1) [mutant phenotype: PMID 19141610]
- KAP95 acts in nuclear pore complex assembly [mutant phenotype: PMID 17182855]
- KAP95 has nuclear import signal receptor activity [direct assay: PMID 7622450]
- KAP95 has protein-containing complex binding; input nuclear exosome (RNase complex) [direct assay: PMID 19046973]
Other statements:
- KAP95 (located in cytoplasm) [direct assay: PMID 10684247]
- KAP95 (located in nucleus) [direct assay: PMID 10684247]
- KAP95 (part of NLS-dependent protein nuclear import complex) [direct assay: PMID 19141610]